A drug

## Properties
  Formula: CH3SO3. Na
  Exact mass: 117.9701
  Mol weight: 118.0875

## Efficacy
  Pharmaceutic aid (preservative)

Name of this drug: Sodium formaldehyde sulfoxylate (NF)
KEGG drug D05861
Also called: Sodium formaldehyde sulfoxylate anhydorous

## Cross-references
  CAS: 149-44-0
  PubChem: 47207522
  LigandBox: D05861
  NIKKAJI: J78.385D
